TCTN2: pathway-derived functional interactions
Reactome functional interaction network. Organism: Homo sapiens.

TCTN2 acts on [catalysis] RAB8A.
TCTN2 is acted on by [activation] SEPTIN2.
TCTN2 is functionally linked, without direction, to [same complex, shared input] ACTR1A, AKAP9, ALMS1, C2CD3, CDK1, CDK5RAP2, CEP131, CEP135, CEP152, CEP162, CEP164, CEP192, CEP250, CEP290, CEP41, CEP43, CEP57, CEP63, CEP70, CEP72, CEP76, CEP78, CEP83, CEP89, CETN2, CKAP5, CLASP1, CNTRL, CPAP, CSNK1D, CSNK1E, DCTN1, DCTN2, DCTN3, DYNC1H1, DYNC1I2, DYNLL1, FBF1, HAUS1, HAUS2, HAUS3, HAUS4, HAUS5, HAUS6, HAUS7, HAUS8, HSP90AA1, IQCB1, KIF24, MAPRE1, MARK4, NDE1, NEDD1, NEK2, NINL, NPHP1, NPHP4, ODF2, OFD1, PAFAH1B1, PCM1, PCNT, PLK1, PLK4, PPP2R1A, PRKACA, PRKAR2B, RAB11A, RAB3IP, RPGRIP1L, SCLT1, SDCCAG8, SFI1, SSNA1, TTBK2, TUBA1A, TUBA4A, TUBB, TUBB4A, TUBB4B, TUBG1, YWHAE, YWHAG.
TCTN2 is functionally linked, without direction, to [same complex] AHI1, B9D1, B9D2, CC2D2A, MKS1, TCTN1, TCTN3, TMEM216, TMEM67.